# Polycystic ovary syndrome
KEGG disease H01739
Category: Endocrine and metabolic disease

Polycystic ovary syndrome (PCOS) is a common heterogeneous endocrine disorder characterized by elevated androgen levels, menstrual irregularities, and/or small cysts on one or both ovaries. Clinical manifestations include oligomenorrhea or amenorrhea, hirsutism, and frequently infertility. Clinical signs of PCOS include elevated luteinizing hormone (LH) and gonadotropin-releasing hormone (GnRH) levels, whereas follicle-stimulating hormone (FSH) levels are muted or unchanged. As a result of the increase in GnRH, stimulation of the ovarian theca cells, in turn, produces more androgens. Risk factors for PCOS in adults include insulin resistance (IR), type 2 diabetes, obesity, and cardiovascular disease. PCOS can be described as an oligogenic disorder in which the interactions of a number of genetic and environmental factors determine the heterogeneous, clinical, and biochemical phenotype. Management of clinical manifestations of PCOS includes oral contraceptives for menstrual irregularities and hirsutism. Treatment options for infertility include clomiphene, laparoscopic ovarian drilling, gonadotropins, and assisted reproductive technology.

[Classification]
* Human diseases in ICD-11 classification > 05 Endocrine, nutritional or metabolic diseases > Endocrine diseases > Disorders of the gonadal hormone system > 5A80  Ovarian dysfunction

[Cross-references]
* ICD-11: 5A80.1
* MeSH: D011085

[References]
* Sirmans SM and Pate KA. Epidemiology, diagnosis, and management of polycystic ovary syndrome. Clin Epidemiol 6:1-13 (2013) doi:10.2147/CLEP.S37559
* Ndefo UA et al. Polycystic ovary syndrome: a review of treatment options with a focus on pharmacological approaches. P T 38:336-55 (2013) PMID:23946629 [description, drug]
* Barthelmess EK and Naz RK. Polycystic ovary syndrome: current status and future perspective. Front Biosci (Elite Ed) 6:104-19 (2014) doi:10.2741/e695
